Reaction: 3'-phosphoadenosine 5'-phosphosulfate:5beta-scymnol sulfotransferase
KEGG reaction R07798

Equation
3'-Phosphoadenylyl sulfate + Scymnol <=> Adenosine 3',5'-bisphosphate + 5beta-Scymnol sulfate

Compounds
* 3'-Phosphoadenylyl sulfate (C00053, C10H15N5O13P2S)
* Adenosine 3',5'-bisphosphate (C00054, C10H15N5O10P2)
* Scymnol (C16260, C27H48O6)
* 5beta-Scymnol sulfate (C16261, C27H48O9S)

Substrate-product pairs
* 3'-Phosphoadenylyl sulfate / Adenosine 3',5'-bisphosphate (RC00007)
* Scymnol / 5beta-Scymnol sulfate (RC00134)

Enzymes
* scymnol sulfotransferase (EC 2.8.2.32)

Cross-references
* RHEA: 15480
